# Rozibafusp alfa (USAN/INN)
KEGG drug D11907

## Properties
- Formula: C7020H10793N1868O2182S58
- Exact mass: 158030.4816
- Mol weight: 158128.90
- Type: Peptide
- Sequence: (Heavy chain) EVQLVESGGG LVQPGGSLRL SCAASGFTFS SYWMSWVRQA PGKGLEWVAY IKQDGNEKYY VDSVKGRFTI SRDNAKNSLY LQMNSLRAED TAVYYCAREG ILWFGDLPTF WGQGTLVTVS SASTKGPSVF PLAPCSRSTS ESTAALGCLV KDYFPEPVTV SWNSGALTSG VHTFPAVLQS SGLYSLSSVV TVPSSNFGTQ TYTCNVDHKP SNTKVDKTVE RKCCVECPPC PAPPVAGPSV FLFPPKPKDT LMISRTPEVT CVVVDVSHED PEVQFNWYVD GVEVHNAKTK PREEQFNSTF RVVSVLTVVH QDWLNGKEYK CKVSNKGLPA PIEKTISKTK GQPREPQVYT LPPSREEMTK NQVSLTCLVK GFYPSDIAVE WESNGQPENN YKTTPPMLDS DGSFFLYSKL TVDKSRWQQG NVFSCSVMHE ALHNHYTQKS LSLSPGKGGG GGLPGCKWDL LIKQWVCDPL GSGSATGGSG SVASSGSGSA THLLPGCKWD LLIKQWVCDP L (Light chain) DIQMTQSPSS LSASVGDRVT ITCRASQGIS NWLAWYQQKP EKAPKSLIYA ASSLQSGVPS RFSGSGSGTD FTLTISSLQP EDFATYYCQQ YDSYPRTFGQ GTKVEIKRTV AAPSVFIFPP SDEQLKSGTA SVVCLLNNFY PREAKVQWKV DNALQSGNSQ ESVTEQDSKD STYSLSSTLT LSKADYEKHK VYACEVTHQG LSSPVTKSFN RGEC (Disulfide bridge: H22-H96, H148-H204, H135-L214, H223-H'223, H224-H'224, H227-H'227, H230-H'230, H261-H321, H367-H425, H456-H467, H497-H508, H'22-H'96, H'148-H'204, H'135-L'214, H'261-H'321, H'367-H'425, H'456-H'467, H'497-H'508, L23-L88, L134-L194, L'23-L'88, L'134-L'194)

## Efficacy
- Anti-inflammatory

## Targets
- ICOSLG (CD275)
- TNFSF13B (BAFF, CD257)

## Pathways of the targets
- Cytokine-cytokine receptor interaction (hsa04060)
- NF-kappa B signaling pathway (hsa04064)
- Cell adhesion molecules (hsa04514)
- Intestinal immune network for IgA production (hsa04672)

## Classification
- Target-based classification of drugs > Cytokines and receptors > Cytokines > Tumor necrosis factors > TNFSF13B (BAFF, CD257)
- Target-based classification of drugs > Cell surface molecules and ligands > Other cell surface molecules > CD molecules > ICOSLG (CD275)

## Comment
- Fusion protein
- Treatment of inflammatory disease

## Cross-references
- CAS: 2143449-47-0
- PubChem: 497620320
